Pathway figure: Synthesis of Biologically Relevant 1,2,3- and 1,3,4-Triazoles: From Classical Pathway to Green Chemistry
Paper: Synthesis of Biologically Relevant 1,2,3- and 1,3,4-Triazoles: From Classical Pathway to Green Chemistry. Lori Gonnet, et al. Molecules. 2021 Sep;26(18):5667. PMC8464795, SF24
Candidate Homo sapiens genes, from OCR of the figure and alias matching: BCL2L13, PIWIL2, PARP9, TIMP1

Caption: One pot two step mechanochemical synthesis of annulated 1,2,4-triazoles 87.
